APOH (Homo sapiens): relations recorded in Comparative Toxicogenomics Database
This database curates links between chemicals and genes. Its gene-to-gene pairs are inferred by rule, often only because both genes are linked to the same chemical, so the cited papers may not show a direct effect.

APOH has its expression controlled by NOG [PMID 27188386].
APOH has its state changed by ATOX1 [PMID 23896426, 32278528]; ATP7A [PMID 11350187, 14985339, 15467011, 15923132, 21336677, 23345593 and 5 more]; ATP7B [PMID 16549536, 23896426, 24368744, 24522273, 32278528]; CLDN3 [PMID 23053666, 23896426]; CLDN4 [PMID 23053666, 23896426]; MTHFR [PMID 23896426, 24583748]; SCO1 [PMID 21563821, 23896426]; SCO2 [PMID 21563821, 23345593, 23896426]; SELENBP1 [PMID 23720494, 23896426]; SLC31A1 [PMID 23896426, 25594011, 32278528]; SLC31A2 [PMID 23896426, 24522273]; SMIM1 [PMID 23720494, 23896426].
APOH is affected by Arsenic [PMID 25304211]; CGP 52608 [PMID 28238834]; Copper; N(alpha)-methyl-L-tryptophan [PMID 31054353]; O-methyleugenol [PMID 32234424]; aflatoxin B1 [PMID 20106945]; benzo[a]pyrene [PMID 22316170, 27901495, 32234424, 33278487]; bisphenol A [PMID 30903817]; cadmium atom [PMID 36602393]; chenodeoxycholic acid [PMID 27174168]; cisplatin [PMID 27392435]; copper(II) sulfate [PMID 19549813]; cyclosporin A [PMID 20106945, 25562108]; dicrotophos [PMID 28302478]; dorsomorphin [PMID 27188386]; gamma-linolenic acid [PMID 20664735]; gemcitabine [PMID 20531411]; menadione [PMID 20044591]; olanzapine [PMID 25821032]; paracetamol [PMID 22230336, 29067470]; propanal [PMID 26079696]; quercetin [PMID 21632981]; silicon dioxide [PMID 25895662]; sodium arsenite [PMID 29301061, 32844245, 37682722]; thimerosal [PMID 27188386].
APOH is affected by valproic acid [PMID 29154799].
APOH is in a complex with RORA.